Reaction: [pyruvate kinase] phosphate phosphohydrolase
KEGG reaction R03993

Equation
[Pyruvate kinase] phosphate + H2O <=> [Pyruvate kinase] + Orthophosphate

Compounds
- H2O (C00001, H2O)
- Orthophosphate (C00009, H3PO4)
- [Pyruvate kinase] (C02601, C4H6N2O3R2)
- [Pyruvate kinase] phosphate (C03808, C4H7N2O6PR2)

Substrate-product pairs
- [Pyruvate kinase] / [Pyruvate kinase] phosphate (RC00017)

Enzymes
- [pyruvate kinase]-phosphatase (EC 3.1.3.49)
